Organism: Escherichia coli O1:K1 / APEC

Member: Glutarate 2-hydroxylase, gene glaH (Ecok1_26000), UniProt A1AEK4, EC 1.14.11.64
  glutarate + 2-oxoglutarate + O2 => (S)-2-hydroxyglutarate + succinate + CO2 [RHEA:13821]
  Cofactors: Fe(2+)
  Evidence for the pathway: by sequence model
Member: Gamma-aminobutyraldehyde dehydrogenase, gene patD (Ecok1_13920), UniProt A1AB46, EC 1.2.1.19, 1.2.1.-
  4-aminobutanal + NAD(+) + H2O => 4-aminobutanoate + NADH + 2 H(+) [RHEA:19105]
  5-aminopentanal + NAD(+) + H2O => 5-aminopentanoate + NADH + 2 H(+) [RHEA:61632]
  Function: Catalyzes the oxidation 4-aminobutanal (gamma-aminobutyraldehyde) to 4-aminobutanoate (gamma-aminobutyrate or GABA). This is the second step in one of two pathways for putrescine degradation, where putrescine is converted into 4-aminobutanoate via 4-aminobutanal. Also functions as a 5-aminopentanal dehydrogenase in a a L-lysine degradation pathway to succinate that proceeds via cadaverine, glutarate and L-2-hydroxyglutarate.
  Evidence for the pathway: by sequence model

Pathway: Amino-acid degradation in Escherichia coli O1:K1 / APEC.
